Tyrosine metabolism in Yarrowia lipolytica
Subsystem of iYali, a genome-scale metabolic model of Yarrowia lipolytica. It holds 26 reactions and 11 genes.

1. mitochondrial alcohol dehydrogenase (y000165), EC 1.1.1.1
   acetaldehyde + H+ + NADH <-> ethanol + NAD  (mitochondrion)
   Genes: YALI0A15147g or YALI0A16379g or YALI0D25630g or YALI0E07766g or YALI0E17787g
   Evidence: PMID 12499363
   KEGG R00754
   Note: Reaction included due to orthology with S. cerevisiae gene, added by getModelFromHomology

2. aldehyde dehydrogenase (2-methylbutanol, NAD) (y000166), EC 1.1.1.-, 1.1.1.1, 1.1.1.284
   2-methylbutanal + H+ + NADH -> 2-methylbutanol + NAD  (cytoplasm)
   Genes: YALI0A15147g or YALI0A16379g or YALI0D25630g or YALI0E07766g or YALI0E17787g or YALI0F09603g
   Evidence: PMID 12702265
   Note: Reaction included due to orthology with S. cerevisiae gene, added by getModelFromHomology

3. aldehyde dehydrogenase (2-methylbutanol, NAD) (y000167), EC 1.1.1.1
   2-methylbutanal + H+ + NADH -> 2-methylbutanol + NAD  (mitochondrion)
   Genes: YALI0A15147g or YALI0A16379g or YALI0D25630g or YALI0E07766g or YALI0E17787g
   Evidence: PMID 12499363
   Note: Reaction included due to orthology with S. cerevisiae gene, added by getModelFromHomology

4. aldehyde dehydrogenase (2-phenylethanol, NAD) (y000169), EC 1.1.1.-, 1.1.1.1, 1.1.1.284
   H+ + NADH + phenylacetaldehyde -> 2-phenylethanol + NAD  (cytoplasm)
   Genes: YALI0A15147g or YALI0A16379g or YALI0D25630g or YALI0E07766g or YALI0E17787g or YALI0F09603g
   Evidence: PMID 12702265
   KEGG R02611
   Note: Reaction included due to orthology with S. cerevisiae gene, added by getModelFromHomology

5. aldehyde dehydrogenase (2-phenylethanol, NAD) (y000170), EC 1.1.1.1
   H+ + NADH + phenylacetaldehyde -> 2-phenylethanol + NAD  (mitochondrion)
   Genes: YALI0A15147g or YALI0A16379g or YALI0D25630g or YALI0E07766g or YALI0E17787g
   Evidence: PMID 12499363
   KEGG R02611
   Note: Reaction included due to orthology with S. cerevisiae gene, added by getModelFromHomology

6. aldehyde dehydrogenase (isoamyl alcohol, NAD) (y000179), EC 1.1.1.-, 1.1.1.1, 1.1.1.284
   3-methylbutanal + H+ + NADH -> isoamylol + NAD  (cytoplasm)
   Genes: YALI0A15147g or YALI0A16379g or YALI0D25630g or YALI0E07766g or YALI0E17787g or YALI0F09603g
   Evidence: PMID 12702265
   KEGG R05685
   Note: Reaction included due to orthology with S. cerevisiae gene, added by getModelFromHomology

7. aldehyde dehydrogenase (isoamyl alcohol, NAD) (y000180), EC 1.1.1.1
   3-methylbutanal + H+ + NADH -> isoamylol + NAD  (mitochondrion)
   Genes: YALI0A15147g or YALI0A16379g or YALI0D25630g or YALI0E07766g or YALI0E17787g
   Evidence: PMID 12499363
   KEGG R05685
   Note: Reaction included due to orthology with S. cerevisiae gene, added by getModelFromHomology

8. aldehyde dehydrogenase (isobutyl alcohol, NAD) (y000182), EC 1.1.1.-, 1.1.1.1, 1.1.1.284
   H+ + isobutyraldehyde + NADH -> isobutanol + NAD  (cytoplasm)
   Genes: YALI0A15147g or YALI0A16379g or YALI0D25630g or YALI0E07766g or YALI0E17787g or YALI0F09603g
   Evidence: PMID 12702265
   Note: Reaction included due to orthology with S. cerevisiae gene, added by getModelFromHomology

9. aldehyde dehydrogenase (isobutyl alcohol, NAD) (y000183), EC 1.1.1.1
   H+ + isobutyraldehyde + NADH -> isobutanol + NAD  (mitochondrion)
   Genes: YALI0A15147g or YALI0A16379g or YALI0D25630g or YALI0E07766g or YALI0E17787g
   Evidence: PMID 12499363
   Note: Reaction included due to orthology with S. cerevisiae gene, added by getModelFromHomology

10. aldehyde dehydrogenase (tryptophol, NAD) (y000186), EC 1.1.1.-, 1.1.1.1, 1.1.1.284
   H+ + indol-3-ylacetaldehyde + NADH -> NAD + tryptophol  (cytoplasm)
   Genes: YALI0A15147g or YALI0A16379g or YALI0D25630g or YALI0E07766g or YALI0E17787g or YALI0F09603g
   Evidence: PMID 12702265
   KEGG R02679
   Note: Reaction included due to orthology with S. cerevisiae gene, added by getModelFromHomology

11. aldehyde dehydrogenase (tryptophol, NAD) (y000187), EC 1.1.1.1
   H+ + indol-3-ylacetaldehyde + NADH -> NAD + tryptophol  (mitochondrion)
   Genes: YALI0A15147g or YALI0A16379g or YALI0D25630g or YALI0E07766g or YALI0E17787g
   Evidence: PMID 12499363
   KEGG R02679
   Note: Reaction included due to orthology with S. cerevisiae gene, added by getModelFromHomology

12. formaldehyde dehydrogenase (y000443), EC 1.1.1.-, 1.1.1.1, 1.1.1.284
   formaldehyde + glutathione + NAD <-> H+ + NADH + S-formylglutathione  (cytoplasm)
   Genes: YALI0F09603g
   Note: Reaction included due to orthology and bidirectional BLAST with S. cerevisiae gene, added by getModelFromHomology

13. succinate-semialdehyde dehydrogenase (NADP) (y001023), EC 1.2.1.16
   H2O + NADP(+) + succinic semialdehyde -> 2 H+ + NADPH + succinate  (cytoplasm)
   Genes: YALI0F26191g
   Evidence: PMID 11031268
   KEGG R00714
   Note: Reaction included due to bidirectional BLAST with S. cerevisiae gene, added by getModelFromHomology

14. alcohol dehydrogenase (ethanol to acetaldehyde) (y000163), EC 1.1.1.1
   ethanol + NAD <-> acetaldehyde + H+ + NADH  (cytoplasm)
   Genes: YALI0A15147g or YALI0A16379g or YALI0D25630g or YALI0E07766g or YALI0E17787g
   Evidence: PMID 12702265
   KEGG R00754
   Note: Reaction included due to orthology with S. cerevisiae gene, added by getModelFromHomology

15. alcohol dehydrogenase, (acetaldehyde to ethanol) (y002115), EC 1.1.1.1
   acetaldehyde + H+ + NADH -> ethanol + NAD  (cytoplasm)
   Genes: YALI0A15147g or YALI0A16379g or YALI0D25630g or YALI0E07766g or YALI0E17787g
   Evidence: PMID 12499363
   KEGG R00754

16. aspartate transaminase (y000216), EC 2.6.1.1
   2-oxoglutarate + L-aspartate <-> L-glutamate + oxaloacetate  (cytoplasm)
   Genes: YALI0B02178g or YALI0F29337g
   Evidence: PMID 1859361
   KEGG R00355
   Note: Reaction included due to bidirectional BLAST with S. cerevisiae gene, added by getModelFromHomology

17. histidinol-phosphate transaminase (y000538), EC 2.6.1.9
   3-(imidazol-4-yl)-2-oxopropyl dihydrogen phosphate + L-glutamate -> 2-oxoglutarate + L-histidinol phosphate  (cytoplasm)
   Genes: YALI0E01254g
   KEGG R03243
   Note: Reaction included due to orthology and bidirectional BLAST with S. cerevisiae gene, added by getModelFromHomology

18. L-erythro-4-hydroxyglutamate:2-oxoglutarate aminotransferase (y000681), EC 2.6.1.1
   2-oxoglutarate + erythro-4-hydroxy-L-glutamic acid -> 4-hydroxy-2-oxoglutarate + L-glutamate  (cytoplasm)
   Genes: YALI0B02178g or YALI0F29337g
   Note: Reaction included due to bidirectional BLAST with S. cerevisiae gene, added by getModelFromHomology

19. aspartate transaminase (y000217), EC 2.6.1.1
   L-glutamate + oxaloacetate -> 2-oxoglutarate + L-aspartate  (mitochondrion)
   Genes: YALI0B02178g or YALI0F29337g
   Evidence: PMID 1482685
   KEGG R00355
   Note: Reaction included due to orthology with S. cerevisiae gene

20. L-erythro-4-hydroxyglutamate:2-oxoglutarate aminotransferase (y000682), EC 2.6.1.1
   2-oxoglutarate + erythro-4-hydroxy-L-glutamic acid -> 4-hydroxy-2-oxoglutarate + L-glutamate  (mitochondrion)
   Genes: YALI0B02178g or YALI0F29337g
   Note: Reaction included due to orthology with S. cerevisiae gene

21. aspartate transaminase (y000218), EC 2.6.1.1
   2-oxoglutarate + L-aspartate <-> L-glutamate + oxaloacetate  (peroxisome)
   Genes: YALI0B02178g or YALI0F29337g
   Evidence: PMID 9288922
   KEGG R00355
   Note: Reaction included due to bidirectional BLAST with S. cerevisiae gene, added by getModelFromHomology

22. tyrosine transaminase (y001065), EC 2.6.1.1
   3-(4-hydroxyphenyl)pyruvate + L-glutamate -> 2-oxoglutarate + L-tyrosine  (peroxisome)
   Genes: YALI0B02178g or YALI0F29337g
   KEGG R00734
   Note: Reaction included due to bidirectional BLAST with S. cerevisiae gene, added by getModelFromHomology

23. L-erythro-4-hydroxyglutamate:2-oxoglutarate aminotransferase (y000683), EC 2.6.1.1
   2-oxoglutarate + erythro-4-hydroxy-L-glutamic acid -> 4-hydroxy-2-oxoglutarate + L-glutamate  (peroxisome)
   Genes: YALI0B02178g or YALI0F29337g
   Note: Reaction included due to bidirectional BLAST with S. cerevisiae gene, added by getModelFromHomology

24. phenylalanine transaminase (y002117), EC 2.6.1.57, 2.6.1.7
   L-phenylalanine + pyruvate <-> keto-phenylpyruvate + L-alanine  (cytoplasm)
   Genes: YALI0C05258g
   Evidence: PMID 9491082, 9491083
   KEGG R00694
   Note: Reaction included due to orthology with S. cerevisiae gene, added by getModelFromHomology

25. tryptophan transaminase (y002118), EC 2.6.1.57, 2.6.1.7
   keto-phenylpyruvate + L-tryptophan -> indole-3-pyruvate + L-phenylalanine  (cytoplasm)
   Genes: YALI0C05258g
   Evidence: PMID 9491082, 9491083
   KEGG R00684
   Note: Reaction included due to orthology with S. cerevisiae gene, added by getModelFromHomology

26. tyrosine transaminase (y002119), EC 2.6.1.57, 2.6.1.7
   3-(4-hydroxyphenyl)pyruvate + L-alanine <-> L-tyrosine + pyruvate  (cytoplasm)
   Genes: YALI0C05258g
   Evidence: PMID 9491082, 9491083
   KEGG R00734
   Note: Reaction included due to orthology with S. cerevisiae gene, added by getModelFromHomology

Genes: YALI0A15147g, YALI0A16379g, YALI0D25630g, YALI0E07766g, YALI0E17787g, YALI0F09603g, YALI0B02178g, YALI0F29337g, YALI0E01254g, YALI0F26191g, YALI0C05258g